Beyond PD-1 Immunotherapy in Malignant Melanoma
Beyond PD-1 Immunotherapy in Malignant Melanoma. Dominika Kwiatkowska, et al. Dermatol Ther (Heidelb). 2019 Jun;9(2):243-257. PMC6522569, F2

Overview of action mechanisms of selected drugs that are under development for malignant melanoma therapy: (from left to right) relatlimab, a monoclonal antibody, binds to the LAG3 receptor, which is present on the surface of specialized immune cells, restoring its activity and allowing them to attack cancer cells; atezolizumab, a monoclonal antibody, binds to the PD-L1 on both tumor cells and immune cells, blocking its interactions with PD1 and B7.1 receptors and restoring T-cell activity; T-VEC presents a dual mechanism of action—selective viral replication results in lysis of tumor cells and production of GM-CSF by tumor cells upon T-VEC further leads to proliferation of CD4+ and CD8+ T-cell and IFN-γ expression; indoximod downregulates the IDO pathway, resulting in the immunostimulatory effect of CD4 + and CD8 + T cells and a decrease of Tregs; epacadostat inhibits the IDO1 enzyme, which leads to the restoration of CD8+ T-cell and CD4+ T-cell proliferation and a reduction of Tregs; entinostat works through the epigenetic mechanism of action involving histone acetylation and simultaneous acetylation of non-histone proteins—this dual mechanism causes an increase of the immune response and melanoma cell apoptosis (T-VEC talimogene laherparepvec, LAG-3 lymphocyte activation gene 3, PDL-1 programmed death ligand 1, PD1 programmed cell death protein 1, GM-CSF granulocyte macrophage-colony-stimulating factor, IDO1 indoleamine 2,3-dioxygenase 1, IDO2 indoleamine 2,3-dioxygenase 2, IFN-γ interferon gamma; Tregs tumor-associated regulatory T cells)

Candidate Homo sapiens genes, from OCR of the figure and alias matching: LAG3, IDO1, CD4
